An enzyme

Reaction:
* UDP-N-acetyl-alpha-D-galactosamine + an alpha-N-acetylneuraminyl-(2->3)-beta-D-galactosyl-(1->4)-beta-D-glucosyl-R = UDP + an N-acetyl-beta-D-galactosaminyl-(1->4)-[alpha-N-acetylneuraminyl-(2->3)]-beta-D-galactosyl-(1->4)-beta-D-glucosyl-R

Reactions in KEGG:
* UDP-N-acetyl-D-galactosamine + Sda antigen - related compound <=> UDP + Sda antigen (R07609)
* Sialyl-3-paragloboside + UDP-N-acetyl-D-galactosamine <=> IV4GalNAcb-SPG ganglioside + UDP (R13169)
* UDP-N-acetyl-D-galactosamine + alpha-N-Acetylneuraminyl-(2->3)-beta-D-galactosyl-(1->4)-beta-D-glucosyl-R <=> UDP + N-Acetyl-beta-D-galactosaminyl-(1->4)-[alpha-N-acetylneuraminyl-(2->3)]-beta-D-galactosyl-(1->4)-beta-D-glucosyl-R (R13540)

Substrates:
* UDP-N-acetyl-alpha-D-galactosamine; alpha-N-acetylneuraminyl-(2->3)-beta-D-galactosyl-(1->4)-beta-D-glucosyl-R

Products:
* UDP; N-acetyl-beta-D-galactosaminyl-(1->4)-[alpha-N-acetylneuraminyl-(2->3)]-beta-D-galactosyl-(1->4)-beta-D-glucosyl-R

Pathways:
* Glycosphingolipid biosynthesis - lacto and neolacto series (map00601)
* Metabolic pathways (map01100)

The enzyme described above: N-acetylneuraminylgalactosylglucosyl-glucoside beta-1,4-N-acetylgalactosaminyltransferase
EC 2.4.1.165
Class: Transferases > Glycosyltransferases > Hexosyltransferases
Systematic name: UDP-N-acetyl-alpha-D-galactosamine:alpha-N-acetylneuraminyl-(2->3)-beta-D-galactosyl-(1->4)-beta-D-glucosyl-R 4-beta-N-acetylgalactosaminyltransferase
Also called: B4GALNT2 (gene name); uridine diphosphoacetylgalactosamine-acetylneuraminyl(alpha2->3)galactosyl(beta1->4)glucosyl beta1->4-acetylgalactosaminyltransferase; UDP-N-acetyl-D-galactosamine:N-acetylneuraminyl-2,3-alpha-D-galactosyl-1,4-beta-D-glucosylceramide beta-1,4-N-acetylgalactosaminyltransferase (incorrect); UDP-N-acetyl-D-galactosamine:N-acetylneuraminyl-(2->3)-alpha-D-galactosyl-(1->4)-beta-D-glucosyl(1<->1)ceramide 4-beta-N-acetylgalactosaminyltransferase (incorrect); UDP-N-acetyl-D-galactosamine:N-acetylneuraminyl-(2->3)-alpha-D-galactosyl-(1->4)-beta-D-glucosyl-(1<->1)-ceramide 4-beta-N-acetylgalactosaminyltransferase (incorrect); N-acetylneuraminylgalactosylglucosylceramide beta-1,4-N-acetylgalactosaminyltransferase (incorrect)

Comment:
* Requires Mn2+. The enzyme, found in mammals, is only active with substrates containing (2->3) linked sialic acid residues [2,3]. It is active with glycoproteins, but not with gangliosides. The enzyme is involved in synthesis of the blood group antigen Sda.

Orthologs:
* beta-1,4-N-acetylgalactosaminyltransferase 2 (B4GALNT2, K09655): human B4GALNT2

History:
* EC 2.4.1.165 created 1989, modified 2025

References:
* Piller F et al. Identification of a alpha-NeuAc-(2----3)-beta-D-galactopyranosyl N-acetyl-beta-D-galactosaminyltransferase in human kidney. Carbohydr Res 149:171-84 (1986) PMID:2425965
* Takeya A et al. Identification and characterization of UDP-GalNAc: NeuAc alpha 2-3Gal beta 1-4Glc(NAc) beta 1-4(GalNAc to Gal)N-acetylgalactosaminyltransferase in human blood plasma. J Biochem (Tokyo) 101:251-9 (1987) PMID:3106337
* Dohi T et al. Substrate specificity and distribution of UDP-GalNAc:sialylparagloboside N-acetylgalactosaminyltransferase in the human stomach. Biochem J 288 ( Pt 1):161-5 (1992) PMID:1445260
* Montiel MD et al. Molecular cloning, gene organization and expression of the human UDP-GalNAc:Neu5Acalpha2-3Galbeta-R beta1,4-N-acetylgalactosaminyltransferase responsible for the biosynthesis of the blood group Sda/Cad antigen: evidence for an unusual extended cytoplasmic domain. Biochem J 373:369-79 (2003) PMID:12678917
